EC 1.1.1.305, UDP-glucuronic acid dehydrogenase (UDP-4-keto-hexauronic acid decarboxylating) (SABIO-RK enzyme)
Other names: UDP-glucuronate:NAD+ oxidoreductase (decarboxylating); UDP-GlcUA decarboxylase; ArnADH
Class: Oxidoreductases > Acting on the CH-OH group of donors > With NAD(+) or NADP(+) as acceptor

Reactions measured:
- NAD+ + UDPglucuronate <-> NADH + H+ + CO2 + UDP-beta-L-threo-pentapyranos-4-ulose